STX7: pathway-derived functional interactions
Reactome functional interaction network. Organism: Homo sapiens.

STX7 is functionally linked, without direction, to [same complex, shared input] SEPTIN5.